Phenytoin
organism not stated, Comparative Toxicogenomics Database, MeSH D010672

Phenytoin results in decreased activity of protein:
- CYP2C29 (PMID 21766881)

Phenytoin affects the secretion of protein:
- INS (PMID 2429355)

Interactions in context:
- CYP2C9 protein results in increased hydroxylation of Phenytoin (PMID 34998822)
- CYP2C9 protein results in increased metabolism of Phenytoin (PMID 19952982)
- thymoquinone inhibits the reaction [CYP2C9 protein results in increased hydroxylation of Phenytoin] (PMID 34998822)
- Phenytoin affects the reaction [CYP3A4 protein results in increased metabolism of Nimodipine] (PMID 16269628)
- EPHX1 protein results in increased metabolism of Phenytoin (PMID 19952982)
